MNXR132759: glycine oxidase

Reaction: D-proline + O2 + H2O = 2-oxopentanoate + NH4(+) + H2O2
Not balanced or not checked.
Compounds:
- D-proline (MNXM162989; chebi:57726), C5H9NO2, charge 0, SMILES O=C([O-])[C@H]1CCC[NH2+]1
- O2 (MNXM735438; chebi:15379), O2, charge 0, SMILES O=O
- H2O (WATER; mnx:WATER), H2O, charge 0, SMILES [H]O[H]
- 2-oxopentanoate (MNXM4302; chebi:28644), C5H7O3, charge -1, SMILES CCCC(=O)C(=O)[O-]
- NH4(+) (MNXM729302; chebi:28938), H4N, charge 1, SMILES [H][N+]([H])([H])[H]
- H2O2 (MNXM732620; chebi:16240), H2O2, charge 0, SMILES [H]OO[H]
EC numbers: 1.4.3.19 (glycine oxidase); 1.4.3.3 (D-amino-acid oxidase)

The same reaction in each source database:
- SABIO-RK 6499: H2O + O2 + D-Proline = NH3 + H2O2 + 2-Oxopentanoate
